Organism: Xanthobacter versatilis

Sub-pathway: phosphatidylethanolamine from CDP-diacylglycerol
Step 2 of 2: Phosphatidylserine decarboxylase proenzyme, gene psd (Xaut_4662), UniProt A7IPD6, EC 4.1.1.65
  a 1,2-diacyl-sn-glycero-3-phospho-L-serine + H(+) = a 1,2-diacyl-sn-glycero-3-phosphoethanolamine + CO2 [RHEA:20828]
  Cofactors: pyruvate
  Location: Cell membrane; Peripheral membrane protein
  Evidence for the pathway: by sequence model

Pathway: phosphatidylethanolamine biosynthesis (phospholipid metabolism) in Xanthobacter versatilis.
